Organism: Escherichia coli
Category: Protein Pathway / Gene Regulatory; Cellular Response

Summary:
The high frequency of lyzogenization operon is a polycistronic operon consisting of the genes: hfq, hflX, hflK and hflC. This operon is regulated by CRP-cAMP DNA-binding transcriptional dual regulator being binded to a crp binding site in the -96.5 bp from the promoter

Proteins:
DNA-directed RNA polymerase subunit beta (rpoB, P0A8V2); DNA-directed RNA polymerase subunit beta' (rpoC, P0A8T7); RNA polymerase, sigma 70 (sigma D) factor (rpoD, P00579); DNA-directed RNA polymerase subunit alpha (rpoA, P0A7Z4)

Reactions and transport:
1. RNA polymerase sigma 70 (rpoC, rpoB, rpoA, rpoD) => RNA polymerase sigma 70 (rpoC, rpoB, rpoA, rpoD) (the change is not specified)
2. RNA polymerase sigma 70 (rpoC, rpoB, rpoA, rpoD) => Promoter + RNA polymerase sigma 70 (rpoC, rpoB, rpoA, rpoD)

References:
PMID 14529615, PMID 21840983, PMID 16818608, PMID 8824618, PMID 16862137, PMID 6266829, PMID 8265357, PMID 9278503, PMID 6379605, PMID 2235479, PMID 323055, PMID 6287430, PMID 6278450

Pathway: Operon: High Frequency of Lysogenization (SMP0002270, PW002338)